Malt1: innate immunity interactions
Curated in InnateDB. Organism: Mus musculus.

Complex of 3 interactors (physical association). coimmunoprecipitation, T cell, spleen, PMID 18227156
Complex of 4 interactors (physical association). coimmunoprecipitation, T cell, spleen, PMID 18227156
Complex of 5 interactors (physical association). coimmunoprecipitation, T cell, spleen, PMID 18227156
Ikzf1 interacts with Malt1 (physical association; Malt1 dna). unspecified method, precursor B cell, bone marrow cell, PMID 24509509
Malt1 interacts with Bcl10 (physical association). anti bait coimmunoprecipitation, dendritic cell, bone marrow, PMID 19136564; affinity chromatography technology, PMID 16831874
Malt1 physically interacts with Traf6 (physical interaction). coimmunoprecipitation, macrophage, ascites, PMID 16831874
Map3k7 physically interacts with Malt1 (physical interaction). coimmunoprecipitation, macrophage, ascites, PMID 16831874